A biochemical reaction

[Equation]
17alpha-Hydroxypregnenolone + [Reduced NADPH---hemoprotein reductase] + Oxygen <=> Dehydroepiandrosterone + Acetate + [Oxidized NADPH---hemoprotein reductase] + H2O

[Compounds]
* H2O (C00001, H2O)
* Oxygen (C00007, O2)
* Acetate (C00033, C2H4O2)
* Dehydroepiandrosterone (C01227, C19H28O2)
* [Reduced NADPH---hemoprotein reductase] (C03024)
* [Oxidized NADPH---hemoprotein reductase] (C03161)
* 17alpha-Hydroxypregnenolone (C05138, C21H32O3)

[Substrate-product pairs]
* Dehydroepiandrosterone / 17alpha-Hydroxypregnenolone (RC00607)
* Acetate / 17alpha-Hydroxypregnenolone (RC00923)

[Pathways]
* Steroid hormone biosynthesis (map00140)
* Metabolic pathways (map01100)

[Modules]
* C19/C18-Steroid hormone biosynthesis, pregnenolone => androstenedione => estrone (M00110)
* C19-Steroid hormone biosynthesis, pregnenolone => testosterone => dihydrotestosterone (M00976)

The reaction described above: 17alpha-hydroxypregnenolone,NADPH---hemoprotein reductase:oxygen oxidoreductase (17alpha-hydroxylating, acetate-releasing)
KEGG reaction R08517

[Enzymes]
* 4.1.2.31 Deleted entry (EC 1.14.14.32)

[Orthologs]
* steroid 17alpha-monooxygenase / 17alpha-hydroxyprogesterone deacetylase (CYP17A, K00512): human CYP17A1

[Comment]
* 17alpha-hydroxylase/17,20-lyase

[Cross-references]
* RHEA: 50247

[References]
* Nakajin S and Hall PF. Microsomal cytochrome P-450 from neonatal pig testis. Purification and properties of A C21 steroid side-chain cleavage system (17 alpha-hydroxylase-C17,20 lyase). J Biol Chem 256:3871-6 (1981) PMID:6971291
* Gilep AA et al. Molecular cloning and heterologous expression in E. coli of cytochrome P45017alpha. Comparison of structural and functional properties of substrate-specific cytochromes P450 from different species. Biochemistry (Mosc) 68:86-98 (2003) PMID:12693981
